Curated chemical-gene interactions, Comparative Toxicogenomics Database
Organism: Drosophila melanogaster

Interactions in context:
- Chlorfenvinphos inhibits the reaction [EST-6 protein results in increased metabolism of the compound] (PMID 30586)
- Dichlorvos inhibits the reaction [EST-6 protein results in increased metabolism of the compound] (PMID 30586)
- EST-6 protein results in increased metabolism of the compound (PMID 30586)
- Malathion inhibits the reaction [EST-6 protein results in increased metabolism of the compound] (PMID 30586)
- Physostigmine inhibits the reaction [EST-6 protein results in increased metabolism of the compound] (PMID 30586)

Compound: Formic Acid Esters (MeSH D005563)
